Transport systems of one family in the Transporter Classification Database (α-Type Channels).

Chromogranin B (CHGB), also called secretogranin-1 (SCG1) (677 aas with 1 or 2 N-terminal TMSs), is a large conductance chloride channel present in mammals (Jiang and Yadav 2022). See the family description for details about its enzymatic catalytic activities.
Example: CHGB of Homo sapiens
Substrates: chloride, lipid, peroxides
Protein: CHGB (P05060) - Secretogranin-1 - Homo sapiens (Human) - 1 TMS - Secreted

Protein Aster-C or GRAM domain-containing protein 1C of 717 aas and 1 N-terminal TMS.
Example: Aster-C of Alosa sapidissima (American shad)
Protein: XP_041952406.1 - secretogranin-1 isoform X12 - Alosa sapidissima - 1 TMS

Secretogranin-1 of 676 aas and 1 N-terminal TMS.
Example: GRAMD1C of Cheilinus undulatus (humphead wrasse)
Protein: XP_041662071.1 - secretogranin-1 - Cheilinus undulatus - 1 TMS

Secretogranin-1 of 617 aas and 1 N-terminal TMS.
Example: Secretogranin of Anguilla anguilla (European eel)
Protein: XP_035278978.1 - secretogranin-1 - Anguilla anguilla - 1 TMS

Chromogranin-A of 617 aas and 1 N-terminal TMS.
Example: Chromogranin-A of Dromaius novaehollandiae, emu
Protein: XP_025967337.1 - chromogranin-A - Dromaius novaehollandiae - 1 TMS

The entry described above is The Chromogranin B/Secretogranin-1 (CB/S1) Family (TC 1.A.139).